Protein kinase G-dependent phosphorylation in schizonts

Organism: Plasmodium falciparum 3D7
Source: Malaria Parasite Metabolic Pathways (MPMP)

Category: Biochemistry > Post-translational - Single amino acid modification

Roles in the map and the genes that fill them:
- PF3D7_0414900
- PF3D7_1149000
- PF3D7_1251200: coronin
- PF3D7_0623100: nuclear polyadenylated rna-binding protein nab2
- PF3D7_1434500
- PF3D7_0515700: glideosome-associated protein 40, putative
- PF3D7_1222700: glideosome-associated protein 45
- PF3D7_0316700
- PF3D7_0525800
- PF3D7_1342600: myosin A
- PF3D7_0613900
- PF3D7_1021800: schizont egress antigen-1
- PF3D7_0106300: calcium-transporting ATPase, ATP6
- PF3D7_0504000: cation transporting P-ATPase, ATPase3
- PF3D7_1304200: CorA-like Mg2+ transporter protein, putative, MIT2
- PF3D7_1347200: nucleoside transporter 1, NT1
- PF3D7_0824400: nucleoside transporter 2, NT2
- PF3D7_0614300: major facilitator superfamily-related transporter, MFR1
- PF3D7_1340900: sodium-dependent phosphate transporter, PiT
- PF3D7_0312500: apicomplexan amino acid transporter apiat10
- PF3D7_1129900: apicomplexan amino acid transporter apiat4
- PF3D7_0506900: rhomboid protease ROM4
- PF3D7_0907700
- PF3D7_0922100: ubiquitin-like protein, putative
- PF3D7_1321500
- PF3D7_0802600: Adenylyl cyclase, Acb
- PF3D7_0217500: Calcium-dependent protein kinases; CDPK1
- PF3D7_1138400: guanylyl cyclase alfa Gca
- PF3D7_0709700: monoglyceride lipase
- PF3D7_0516400
- PF3D7_1006800: G-strand-binding protein 2
- PF3D7_1002400: transformer-2 protein homolog beta, putative
- PF3D7_0730300: AP2 domain transcription factor AP2-L, putative
- PF3D7_1142500: 60S ribosomal protein L28
- PF3D7_1360900: RNA-binding protein, putative
- PF3D7_0424600: plasmodium exported protein (phistb)
- PF3D7_0730900: EMP1-trafficking protein
- PF3D7_1105100
- PF3D7_0610400: histone H3
- PF3D7_0617900: histone H3 variant
- PF3D7_0711500
- PF3D7_0624600: iswi chromatin-remodeling complex atpase
- PF3D7_1212900: bromodomain protein 2, putative
- PF3D7_0611400: swi/snf-related matrix-associated actin-dependent regulator of chromatin
- PF3D7_1027300: peroxiredoxin merozoite capping protein 1
- PF3D7_0624000: hexokinase
